Vitamin D metabolism: reactions of human microbiome metabolites

Source: MiMeDB, the Microbial Metabolites Database

Reactions (main precursor => main product):
24R,25-Dihydroxyvitamin D2 => 1-a,24R,25-Trihydroxyvitamin D2; type: 1-alpha-vitamin d-24, 25-hydroxylase (d2); found in 1 microbe; source VMH
Secalciferol => 24-Hydroxycalcitriol; type: 1-alpha-vitamin d-24, 25-hydroxylase (d3); found in 1 microbe; source VMH
Ercalcitriol => 1-a,24R,25-Trihydroxyvitamin D2; type: 1-alpha, 24r, 25-vitamin d-hydroxylase (d2); found in 1 microbe; source VMH
Calcitriol => 24-Hydroxycalcitriol; type: 1-alpha, 24r, 25-vitamin d-hydroxylase (d3); found in 1 microbe; source VMH
25-Hydroxyvitamin D2 => 24R,25-Dihydroxyvitamin D2; enzyme: cytochrome P450, family 24, subfamily A, polypeptide 1; type: 24r-vitamin d-25-hydroxylase (d2); found in 1 microbe; source VMH
Calcidiol => Secalciferol; enzyme: cytochrome P450, family 24, subfamily A, polypeptide 1; type: 24r-vitamin d-25-hydroxylase (d3); found in 1 microbe; source VMH
25-Hydroxyvitamin D2 => Ercalcitriol; enzyme: cytochrome P450, family 27, subfamily B, polypeptide 1; type: 1-alpha-vitamin d-25-hydroxylase (d2); found in 1 microbe; source VMH
Calcidiol => Calcitriol; enzyme: cytochrome P450, family 27, subfamily B, polypeptide 1; type: 1-alpha-vitamin d-25-hydroxylase (d3); found in 1 microbe; source VMH